# Spinosyn A
KEGG compound C11054
Also called: Spinosad factor A

Properties:
- Formula: C41H65NO10
- Exact mass: 731.4608
- Mol weight: 731.95
- Sequence: 0 Mtk  1 Mae  2 Mak  3 Mtk  4 Mad  5 Mak  6 Mak  7 Mad  8 Mad 9 Mad  10 Man
- Type: PK
- Organism: Saccharopolyspora spinosa
- Gene: 0-1 spnA [UP:Q9ALM6]; 2 spnB [UP:Q9ALM5]; 3-4 spnC [UP:Q9ALM4]; 5-7 spnD [UP:Q9ALM3]; 8-10 spnE [UP:Q9ALM2]

Cross-references:
- CAS: 131929-60-7
- PubChem: 13236
- KNApSAcK: C00041878
- NIKKAJI: J821.239B
